peptidyl-prolyl cis-trans isomerase C2 Rotamase C; Parvulin, PPIase C (ppiC2, PA4176)

Organism: Pseudomonas aeruginosa PAO1
Location: Cytoplasmic
General function: protein folding, cellular protein metabolic process
Specific function: isomerase activity